OR2J1: pathway-derived functional interactions
Reactome functional interaction network. Organism: Homo sapiens.

OR2J1 is functionally linked, without direction, to [same complex, shared input] GNAL, GNB1, GNG13.